A human gene variant entry

Variations
* mutations; OmimVar: 114208

Networks
* Calcium signaling (nt06528)

Diseases
* Periodic paralysis (H00215)

Name of this variant: CACNA1S mutation
KEGG variant 779v1, Homo sapiens
Type: Loss of function
Gene: CACNA1S  voltage-dependent L-type calcium channel subunit alpha-1S

References
* Maggi L et al. Ion Channel Gene Mutations Causing Skeletal Muscle Disorders: Pathomechanisms and Opportunities for Therapy. Cells 10:cells10061521 (2021) doi:10.3390/cells10061521
* Wu F et al. A calcium channel mutant mouse model of hypokalemic periodic paralysis. J Clin Invest 122:4580-91 (2012) doi:10.1172/JCI66091
